Reaction: 5-S-cysteinyl dopamine = dopamine quinone + L-cysteine
Mass and charge balanced.
Compounds:
- 5-S-cysteinyl dopamine (MNXM14934; metacycM:CPD-12418), C11H17N2O4S, charge 1, SMILES [NH3+]CCC1=CC(O)=C(O)C(SCC([NH3+])C(=O)[O-])=C1
- dopamine quinone (MNXM5727; chebi:167191), C8H10NO2, charge 1, SMILES [NH3+]CCC1=CC(=O)C(=O)C=C1
- L-cysteine (MNXM738068; chebi:35235), C3H7NO2S, charge 0, SMILES [NH3+][C@@H](CS)C(=O)[O-]

The same reaction in each source database:
- MetaCyc: dopamine quinone + L-cysteine = 5-S-cysteinyl dopamine
- ModelSEED: L-Cysteine + Dopamine quinone = 5-S-cysteinyl dopamine

Names: RXN-11446.c

Source identifiers: MetaCyc RXN-11446, ModelSEED rxn21836
MetaNetX MNXR116950
